Regulon: HrcA regulon
Species: Corynebacterium kroppenstedtii DSM 44385
Database: RegPrecise 3
Biological process: Heat shock response
Effector: Heat shock
Regulator family: HrcA
Regulator locus tag: ckrop_1325
Regulog: HrcA - Corynebacteriaceae
Regulator type: Transcription factor
Regulation mode: repressor
Size: 3 genes in 2 operons
Method: comparative genomics reconstruction; positions are relative to the first gene's start codon

Regulated operons:
Operon groS-groL1
  Sites: TTAGCACTCCCGGTGGTTGAGAGCTGG at -152 (score 5.2); CTGGCACTCACACGGGTAGAGTGCCAA at -129 (score 5.7)
  groS (ckrop_1737): Heat shock protein 60 family co-chaperone GroES
  groL1 (ckrop_1736): Heat shock protein 60 family chaperone GroEL
Operon groL2
  Site: CTTGCACTCTAAGCCCGAGACTGCTAA at -184 (score 5.4)
  groL2 (ckrop_1667): Heat shock protein 60 family chaperone GroEL
